Methanofuran biosynthesis in Methanocella arvoryzae (strain DSM 22066 / NBRC 105507 / MRE50)

Class: Cofactor biosynthesis

Member: Probable L-tyrosine/L-aspartate decarboxylase, gene mfnA (UNCMA_14340), UniProt Q0W498, EC 4.1.1.11, 4.1.1.25
  L-tyrosine + H(+) = tyramine + CO2 [RHEA:14345]
  L-aspartate + H(+) = beta-alanine + CO2 [RHEA:19497]
  Cofactors: pyridoxal 5'-phosphate
  Evidence for the pathway: by sequence model
